EC 3.4.21.B50: DegQ peptidase (BRENDA)
Class: Hydrolases > Acting on peptide bonds (peptidases) > Serine endopeptidases
Synonyms: B3234, DEG2, Deg2 protease, DegQ, DegQVh, HhoA peptidase, S01.274, S01.482

Protein in Escherichia coli: studied in [Kolmar 1996, Yohannes 2004, Bai 2011]
Natural substrates and products in Escherichia coli: DegQ may degrade transiently denatured proteins, unfolded proteins which accumulate in the periplasm following heat shock or other stress conditions, and/or newly secreted proteins prior to folding and disulfide bond formation [Kolmar 1996]; beta-casein + H2O -> ? [Bai 2011]; wild type DegQ exhibits a much lower proteolytic activity, and thus higher chaperone-like activity, than DegP [Bai 2011]; OmpA protein + H2O -> ? [Bai 2011]
Substrates and products in Escherichia coli: Arc-st11 repressor + H2O -> ? (cleavage sites: Val22-/-Arg23, Val25-/-Ala25 and Val41-/-Met42) [Kolmar 1996]; lambda-repressor variant 105 + H2O -> ? (cleavage sites: Val36-/-Ala37, Val71-/-Ser72, Ile84-/-Tyr85, Val91-/-Ser92) [Kolmar 1996]; model substrates are cleaved at discrete Val/Xaa or Ile/Xaa sites [Kolmar 1996]
Localisation in Escherichia coli: periplasm [Kolmar 1996, Bai 2011]; periplasm (level of protein is elevated at the high pH) [Yohannes 2004]
Variants in Escherichia coli: S187A (protease-deficient mutant that retains chaperone-like activity) [Bai 2011]
Subunits in Escherichia coli: dodecamer (12 * 50000, SDS-PAGE) [Kolmar 1996]; hexamer (6 * 50000, SDS-PAGE) [Kolmar 1996]; dodecamer (substrate-containing form, 12 * 50000, SDS-PAGE) [Bai 2011]; trimer (substrate-free form) [Bai 2011]
Molecular weight in Escherichia coli: 50000 Da (6 * 50000, SDS-PAGE) [Kolmar 1996]; 50000 Da (12 * 50000, SDS-PAGE) [Kolmar 1996]; 300000 Da (hexamer, gel filtration) [Kolmar 1996]; 600000 Da (dodecamer, gel filtration) [Kolmar 1996]; 50000 Da (substrate-containing form, 12 * 50000, SDS-PAGE) [Bai 2011]; 600000 Da (gel filtration) [Bai 2011]
Names used in Escherichia coli: DegQ [Yohannes 2004, Bai 2011]

Protein in Vibrio harveyi: vhdQ (B6CND6) (strain T4, a pathogenic strain isolated from diseased fish) [Zhang W.W. 2008]
Substrates and products in Vibrio harveyi: casein + H2O -> hydrolyzed casein (endoprotease, active serine protease whose activity requires the integrity of the catalytic site and the PDZ domains) [Zhang W.W. 2008]; recombinant DegQVh can not degrade bovine serum albumin and collagen. The purified recombinant DegQVh is a protective immunogen that could confer protection upon fish against infection by Vibrio harveyi [Zhang W.W. 2008]
Metals and ions in Vibrio harveyi: Mn2+ (10 mM, 42% increase in activity) [Zhang W.W. 2008]
Inhibitors (-) in Vibrio harveyi: phenylmethanesulfonyl fluoride [Zhang W.W. 2008]
Variants in Vibrio harveyi: D113A (mutant exhibits 97.5% reduction in activity) [Zhang W.W. 2008]; H83A (mutant exhibits 93.4% reduction in activity) [Zhang W.W. 2008]; S188A (mutant exhibits 91.8% reduction in activity) [Zhang W.W. 2008]
pH optimum in Vibrio harveyi: 8 (recombinant enzyme) [Zhang W.W. 2008]
pH range in Vibrio harveyi: 5-9 (exhibits more than 70% of the maximum activity over the pH range of 5 to 9) [Zhang W.W. 2008]
Temperature optimum in Vibrio harveyi: 50 °C (recombinant enzyme) [Zhang W.W. 2008]
Temperature range in Vibrio harveyi: 40-55 °C (exhibits more than 70% of the maximum activity over the temperature range of 40 to 55°C) [Zhang W.W. 2008]
Thermal stability in Vibrio harveyi: 50 °C (1 h, enzyme retains 81% activity) [Zhang W.W. 2008]
Cloning in Vibrio harveyi: expression in Escherichia coli [Zhang W.W. 2008]
Purification in Vibrio harveyi: recombinant enzyme [Zhang W.W. 2008]
Application in Vibrio harveyi: medicine (the purified recombinant DegQVh is a protective immunogen that could confer protection upon fish against infection by Vibrio harveyi. In order to improve the efficiency of DegQVh as a vaccine, a genetic construct in the form of the plasmid pAQ1 is built, in which the DNA encoding the processed DegQVh protein is fused with the DNA encoding the secretion region of AgaV, an extracellular beta-agarase. The Escherichia coli strain harboring pAQ1 can express and secrete the chimeric DegQVh protein into the culture supernatant. Vaccination of fish with viable Escherichia coli expressing chimeric degQVh significantly enhanced the survival of fish against Vibrio harveyi challenge, which is possibly due to the relatively prolonged exposure of the immune system to the recombinant antigen produced constitutively) [Zhang W.W. 2008]
Names used in Vibrio harveyi: DegQ [Zhang W.W. 2008]; DegQVh [Zhang W.W. 2008]

Protein in Arabidopsis thaliana: O92261 (gene deg2) [Sun 2012]
Substrates and products in Arabidopsis thaliana: beta-casein + H2O -> ? (the enzyme is able to specifically degrade beta-casein but not alpha-casein) [Sun 2012]; the enzyme shows chaperone-like activity, its presence reduces the aggregation of the DTT-denatured lysozyme [Sun 2012]
Function in Arabidopsis thaliana: The Deg2 protease domain consists of a catalytic triad comprising His159, Asp190, and Ser268. The enzyme contains a unique second PDZ domain (PDZ2) following a conventional PDZ domain (PDZ1), with PDZ2 orchestrating the cage assembly of the enzyme, a conserved internal ligand for PDZ2 mediates hexamer formation and locks the protease in the resting state [Sun 2012]; physiological function (the enzyme's proteolytic activity in the chloroplast stroma is required to maintain the efficiency of photosynthetic machinery during stress, the enzyme exhibits dual protease-chaperone activities) [Sun 2012]
Localisation in Arabidopsis thaliana: chloroplast stroma [Sun 2012]
Source tissue in Arabidopsis thaliana: leaf [Sun 2012]
Subunits in Arabidopsis thaliana: hexamer or dodecamer (hexameric structure of mature enzyme, the Deg2 hexamer exists predominantly during substrate incubation in a resting state,the large oligomeric state is the active state, model of oligomeric state change, overview) [Sun 2012]; structure-function analysis of the dimerization interface between Deg2 trimers, overview. The enzyme contains a unique second PDZ domain (PDZ2) following a conventional PDZ domain (PDZ1), with PDZ2 orchestrating the cage assembly of the enzyme, a conserved internal ligand for PDZ2 mediates hexamer formation and locks the protease in the resting state. Because loop JK lies outside the hexamer shell, it provides protection for the loop LA-PDZ2 interface from solvents and may play a role in changes in the oligomeric enzyme state [Sun 2012]
pH optimum in Arabidopsis thaliana: 7.5 [Sun 2012]
pH range in Arabidopsis thaliana: 6-9.5 (activity range) [Sun 2012]
Temperature optimum in Arabidopsis thaliana: 37 °C (assay at) [Sun 2012]
Cloning in Arabidopsis thaliana: gene deg2, recombinant expression of the maltose-binding protein- and His6-tagged enzyme in Escherichia coli [Sun 2012]
Purification in Arabidopsis thaliana: recombinant maltose-binding protein- and His6-tagged enzyme from Escherichia coli by dextrin affinity chromatography, folloed by tag cleavage through tobacco etch virus protease [Sun 2012]
Names used in Arabidopsis thaliana: DEG2 [Sun 2012]; Deg2 protease [Sun 2012]

Protein in Bacillus subtilis: studied in [Tsuge 1999, Tsuge 2007, Kobayashi 2007, Miras 2016, Wang 2015]
Natural substrates and products in Bacillus subtilis: the genes degQ, pps, and lpa-8 are responsible for conversion of Bacillus subtilis 168 to plipastatin production [Tsuge 1999]; degQ is required for plipastatin synthesis [Tsuge 2007]; DegQ controls the transition from flagellum formation to biofilm formation [Kobayashi 2007]
Substrates and products in Bacillus subtilis: purified DegQ protein stimulated phosphotransfer from phospho-DegS to DegU in vitro [Kobayashi 2007]
Function in Bacillus subtilis: malfunction (in domesticated Bacillus subtilis a promoter mutation decreases the rate of degQ transcription. The resulting low level of DegQ decreases DegU phosphorylation, relieving repression at the srfA promoter. As a result more ComS is synthesized and the degradation of ComK by MecA/ClpCP is decreased) [Miras 2016]; physiological function (the regulation of the K-state in undomesticated strains of Bacillus subtilis requires the proper ratio of phosphorylated undunphosphorylated DegU, in accordance with the view that this protein acts as a rheostat for development) [Miras 2016]; malfunction (compared with the wild-type strain NCD-2, the degQ-null mutant has decreased extracellular protease and cellulase activities as well as antifungal ability against the growth of Babillus cinerea in vitro. The lipopeptides from the degQ-null mutant also have significantly decreased antifungal activity against Botrytis cinerea in vitro and in vivo. degQ-null mutant have a flatter colony phenotype and significantly decreased biofilm formation ability relative to the wild-type strain. The degQ-null mutant shows decreased fengycin production) [Wang 2015]; physiological function (DegQ may be an important regulatorof fengycin production and biofilm formation in Bacillus subtilis NCD-2) [Wang 2015]
Cloning in Bacillus subtilis: overexpression in Escherichia coli JM105 [Kobayashi 2007]
Purification in Bacillus subtilis: recombinant [Kobayashi 2007]
Names used in Bacillus subtilis: DegQ [Tsuge 1999, Tsuge 2007, Kobayashi 2007, Miras 2016]

Protein in Legionella fallonii: studied in [Wrase 2011]
Substrates and products in Legionella fallonii: beta-casein + H2O -> ? [Wrase 2011]; DegQ does not degrade native bovine serum albumin and reductively unfolded lysozyme [Wrase 2011]; unfolded bovine serum albumin + H2O -> ? [Wrase 2011]
Localisation in Legionella fallonii: periplasm [Wrase 2011]
Subunits in Legionella fallonii: dodecamer (12 * 48000-50000, dynamic light-scattering, DegQ assembles into large, cage-like dodecamers that form independently of unfolded substrate proteins. Dodecamer-formation is essential for the degradation of substrate proteins but not for the chaperone activity of DegQ) [Wrase 2011]
Molecular weight in Legionella fallonii: 320000-440000 Da (gel filtration) [Wrase 2011]
Crystal structure in Legionella fallonii: sitting drop vapor diffusion method [Wrase 2011]
Cloning in Legionella fallonii: expressed in Escherichia coli KU98 cells [Wrase 2011]
Purification in Legionella fallonii: nickel-affinity column chromatography, gel filtration [Wrase 2011]
Names used in Legionella fallonii: DegQ [Wrase 2011]

Protein in Legionella pneumophila subsp. pneumophila: htrA (Q5ZVV9) [Schubert 2015]
Substrates and products in Legionella pneumophila subsp. pneumophila: DPMFKLV-4-methylcoumaryl-7-amide + H2O -> ? [Schubert 2015]
Subunits in Legionella pneumophila subsp. pneumophila: DegQLp forms predominantly trimers in the substrate-free state. In vitro, oligomerization is influenced by the pH of the protein solution and the presence of co-purified peptides binding to the PDZ1 and/or protease site. Misfolded proteins or peptides promote the assembly of protease active 12- or 24-mers the assembly of proteolytically active [Schubert 2015]
pH optimum in Legionella pneumophila subsp. pneumophila: 7.5 (assay at) [Schubert 2015]
Temperature optimum in Legionella pneumophila subsp. pneumophila: 37 °C (assay at) [Schubert 2015]
Crystal structure in Legionella pneumophila subsp. pneumophila: sitting-drop vapor diffusion technique. The best crystals are obtained when using 100 mM citrate (pH 5.5) and 17.5% polyethylene glycol 400 or 100 mM sodium acetate (pH 4.5), 50 mM CdCl2 and 28% polyethylene glycol 400 as reservoir solutions. Crystal structures of inactive 3-mers and active 12-mers of DegQ reveal molecular details of elements of a conserved allosteric activation cascade that defines distinct protease ON and OFF states [Schubert 2015]
Names used in Legionella pneumophila subsp. pneumophila: DegQ [Schubert 2015]

Protein in Bacillus amyloliquefaciens: studied in [Koumoutsi 2007, Xu 2019]
Natural substrates and products in Bacillus amyloliquefaciens: DegQ is responsible for differences in expression of the bacillomycin D operon (bmy) in Bacillus subtilis MO1099 and Bacillus amyloliquefaciens FZB42. Transcription of degQ in FZB42 is driven by the stronger sigmaA promoter version, whereas Bacillus subtilis MO1099, a derivative of the strain 168, carries the defective degQ promoter version [Koumoutsi 2007]
Variants in Bacillus amyloliquefaciens: engineering of a xylose-inducible DegQ strain SQR9XYQ to improve the biocontrol activity. In this strain, the phosphorylation of DegU can be gradually activated by xylose, and biofilm formation, antibiotic expression, colonization activity, and biocontrol efficiency are improved compared with the wild-type strain [Xu 2019]
Application in Bacillus amyloliquefaciens: agriculture (engineering of a xylose-inducible DegQ strain SQR9XYQ to improve the biocontrol activity. In this strain, the phosphorylation of DegU can be gradually activated by xylose, and biofilm formation, antibiotic expression, colonization activity, and biocontrol efficiency are improved compared with the wild-type strain) [Xu 2019]
Names used in Bacillus amyloliquefaciens: DegQ [Koumoutsi 2007]

Protein in Neisseria meningitidis: studied in [Volokhina 2011]
Function in Neisseria meningitidis: malfunction (the absence of DegQ does not affect outer membrane protein biogenesis in Neisseria meningitides) [Volokhina 2011]; physiological function (DegQ does not act as a functional homolog of DegP and plays no role in outer membrane protein biogenesis in Neisseria meningitides) [Volokhina 2011]
Localisation in Neisseria meningitidis: periplasm [Volokhina 2011]
Names used in Neisseria meningitidis: DegQ [Volokhina 2011]

Protein in Escherichia coli O127:H6: degQ (B7UJW6) [Abfalter 2016]
Natural substrates and products in Escherichia coli O127:H6: E-cadherin + H2O -> ? (infection of epithelial cells results in a strong E-cadherin ectodomain shedding as reflected by the loss of full length E-cadherin in whole cell lysates and formation of the soluble 90 kDa extracellular domain of E-cadherin in the supernatants of infected cells. E-cadherin cleavage is an important step in bacterial pathogenesis) [Abfalter 2016]
Substrates and products in Escherichia coli O127:H6: E-cadherin + H2O -> ? [Abfalter 2016]
Function in Escherichia coli O127:H6: physiological function (E-cadherin cleavage is an important step in bacterial pathogenesis) [Abfalter 2016]
Names used in Escherichia coli O127:H6: DegQ [Abfalter 2016]

Protein in Proteus mirabilis: degQ (B4EXL6) [Abfalter 2016]
Natural substrates and products in Proteus mirabilis: E-cadherin + H2O -> ? (infection of epithelial cells results in a strong E-cadherin ectodomain shedding as reflected by the loss of full length E-cadherin in whole cell lysates and formation of the soluble 90 kDa extracellular domain of E-cadherin in the supernatants of infected cells. E-cadherin cleavage is an important step in bacterial pathogenesis) [Abfalter 2016]
Substrates and products in Proteus mirabilis: E-cadherin + H2O -> ? [Abfalter 2016]
Function in Proteus mirabilis: physiological function (E-cadherin cleavage is an important step in bacterial pathogenesis) [Abfalter 2016]
Names used in Proteus mirabilis: DegQ [Abfalter 2016]

Protein in Salmonella enterica: serovar typhimurium [Farn 2004]
Natural substrates and products in Salmonella enterica: DegQ is not essential for serovar typhimurium pathogenesis but may play a small role during salmonella growth at systemic sites [Farn 2004]
Names used in Salmonella enterica: DegQ [Farn 2004]

Protein in Synechocystis sp.: studied in [Summerfield 2007]
Names used in Synechocystis sp.: DegQ [Summerfield 2007]
Organism in Synechocystis sp.: strain PCC 6803 [Summerfield 2007]

Protein in Escherichia coli O127:H6 E2348/69: degQ (B7UJW6) [Abfalter 2016]
Natural substrates and products in Escherichia coli O127:H6 E2348/69: E-cadherin + H2O -> ? (infection of epithelial cells results in a strong E-cadherin ectodomain shedding as reflected by the loss of full length E-cadherin in whole cell lysates and formation of the soluble 90 kDa extracellular domain of E-cadherin in the supernatants of infected cells. E-cadherin cleavage is an important step in bacterial pathogenesis) [Abfalter 2016]
Substrates and products in Escherichia coli O127:H6 E2348/69: E-cadherin + H2O -> ? [Abfalter 2016]

Protein in Proteus mirabilis HI4320: degQ (B4EXL6) [Abfalter 2016]
Natural substrates and products in Proteus mirabilis HI4320: E-cadherin + H2O -> ? (infection of epithelial cells results in a strong E-cadherin ectodomain shedding as reflected by the loss of full length E-cadherin in whole cell lysates and formation of the soluble 90 kDa extracellular domain of E-cadherin in the supernatants of infected cells. E-cadherin cleavage is an important step in bacterial pathogenesis) [Abfalter 2016]
Substrates and products in Proteus mirabilis HI4320: E-cadherin + H2O -> ? [Abfalter 2016]

Protein in Bacillus subtilis 168: studied in [Tsuge 1999]
Natural substrates and products in Bacillus subtilis 168: the genes degQ, pps, and lpa-8 are responsible for conversion of Bacillus subtilis 168 to plipastatin production [Tsuge 1999]

Protein in Bacillus amyloliquefaciens FZB42: studied in [Koumoutsi 2007]
Natural substrates and products in Bacillus amyloliquefaciens FZB42: DegQ is responsible for differences in expression of the bacillomycin D operon (bmy) in Bacillus subtilis MO1099 and Bacillus amyloliquefaciens FZB42. Transcription of degQ in FZB42 is driven by the stronger sigmaA promoter version, whereas Bacillus subtilis MO1099, a derivative of the strain 168, carries the defective degQ promoter version [Koumoutsi 2007]

Protein in Legionella pneumophila subsp. pneumophila ATCC 33152: htrA (Q5ZVV9) [Schubert 2015]
Substrates and products in Legionella pneumophila subsp. pneumophila ATCC 33152: DPMFKLV-4-methylcoumaryl-7-amide + H2O -> ? [Schubert 2015]

Protein in Neisseria meningitidis HB-1: studied in [Volokhina 2011]

Protein in Bacillus subtilis NCD-2: studied in [Wang 2015]

Protein in Bacillus amyloliquefaciens SQR9: studied in [Xu 2019]

References:
[Kolmar 1996] Kolmar, H.; Waller, P.R.; Sauer, R.T. The DegP and DegQ periplasmic endoproteases of Escherichia coli: specificity for cleavage sites and substrate conformation (1996), J. Bacteriol., 178, 5925-5929.
[Tsuge 1999] Tsuge, K.; Ano, T.; Hirai, M.; Nakamura, Y.; Shoda, M. The genes degQ, pps, and lpa-8 (sfp) are responsible for conversion of Bacillus subtilis 168 to plipastatin production (1999), Antimicrob. Agents Chemother., 43, 2183-2192.
[Koumoutsi 2007] Koumoutsi, A.; Chen. X.H. Vater, J.; Borriss, R.: DegU and YczE positively regulate the synthesis of bacillomycin D by Bacillus amyloliquefaciens strain FZB42 (2007), Appl. Environ. Microbiol., 73, 6953-6964.
[Zhang W.W. 2008] Zhang W.W. Sun, K.; Cheng, S.; Sun, L.: Characterization of DegQVh, a serine protease and a protective immunogen from a pathogenic Vibrio harveyi strain (2008), Appl. Environ. Microbiol., 74, 6254-6262.
[Farn 2004] Farn, J.; Roberts, M. Effect of inactivation of the HtrA-like serine protease DegQ on the virulence of Salmonella enterica serovar Typhimurium in mice (2004), Infect. Immun., 72, 7357-7359.
[Yohannes 2004] Yohannes, E.; Barnhart, D.M.; Slonczewski, J.L. pH-dependent catabolic protein expression during anaerobic growth of Escherichia coli K-12 (2004), J. Bacteriol., 186, 192-199.
[Tsuge 2007] Tsuge, K.; Matsui, K.; Itaya, M. Production of the non-ribosomal peptide plipastatin in Bacillus subtilis regulated by three relevant gene blocks assembled in a single movable DNA segment (2007), J. Biotechnol., 129, 592-603.
[Kobayashi 2007] Kobayashi, K. Gradual activation of the response regulator DegU controls serial expression of genes for flagellum formation and biofilm formation in Bacillus subtilis (2007), Mol. Microbiol., 66, 395-409.
[Summerfield 2007] Summerfield, T.C.; Eaton-Rye, J.J.; Sherman, L.A. Global gene expression of a delta PsbO:delta PsbU mutant and a spontaneous revertant in the cyanobacterium Synechocystis sp. strain PCC 6803 (2007), Photosynth. Res., 94, 265-274.
[Volokhina 2011] Volokhina, E.B.; Grijpstra, J.; Stork, M.; Schilders, I.; Tommassen, J.; Bos, M.P. Role of the periplasmic chaperones Skp, SurA, and DegQ in outer membrane protein biogenesis in Neisseria meningitidis (2011), J. Bacteriol., 193, 1612-1621.
[Wrase 2011] Wrase, R.; Scott, H.; Hilgenfeld, R.; Hansen, G. The Legionella HtrA homologue DegQ is a self-compartmentizing protease that forms large 12-meric assemblies (2011), Proc. Natl. Acad. Sci. USA, 108, 10490-10495.
[Bai 2011] Bai, X.C.; Pan, X.J.; Wang, X.J.; Ye, Y.Y.; Chang, L.F.; Leng, D.; Lei, J.; Sui, S.F. Characterization of the structure and function of Escherichia coli DegQ as a representative of the DegQ-like proteases of bacterial HtrA family proteins (2011), Structure, 19, 1328-1337.
[Sun 2012] Sun, R.; Fan, H.; Gao, F.; Lin, Y.; Zhang, L.; Gong, W.; Liu, L. Crystal structure of Arabidopsis Deg2 protein reveals an internal PDZ ligand locking the hexameric resting state (2012), J. Biol. Chem., 287, 37564-37569.
[Abfalter 2016] Abfalter, C.; Schubert, M.; Götz, C.; Schmidt, T.; Posselt, G.; Wessler, S. HtrA-mediated E-cadherin cleavage is limited to DegP and DegQ homologs expressed by gram-negative pathogens (2016), Cell Commun. Signal., 14, 30 .
[Miras 2016] Miras, M.; Dubnau, D. A DegU-P and DegQ-dependent regulatory pathway for the K-state in Bacillus subtilis (2016), Front. Microbiol., 7, 1868 .
[Schubert 2015] Schubert, A.; Wrase, R.; Hilgenfeld, R.; Hansen, G. Structures of DegQ from Legionella pneumophila define distinct on and off states (2015), J. Mol. Biol., 427, 2840-2851 .
[Wang 2015] Wang, P.; Guo, Q.; Ma, Y.; Li, S.; Lu, X.; Zhang, X.; Ma, P. DegQ regulates the production of fengycins and biofilm formation of the biocontrol agent Bacillus subtilis NCD-2 (2015), Microbiol. Res., 178, 42-50 .
[Xu 2019] Xu, Z.; Xie, J.; Zhang, H.; Wang, D.; Shen, Q.; Zhang, R. Enhanced control of plant wilt disease by a xylose-inducible degq gene engineered into Bacillus velezensis strain SQR9XYQ (2019), Phytopathology, 109, 36-43.